aspartyl-glutamyl-valyl-aspartal
Sus scrofa, Comparative Toxicogenomics Database, MeSH C108637

Interactions in context:
- aspartyl-glutamyl-valyl-aspartal inhibits the reaction [4-xylene results in increased activity of CASP3 protein] (PMID 14705839)
- aspartyl-glutamyl-valyl-aspartal inhibits the reaction [Toluene results in increased activity of CASP3 protein] (PMID 14705839)
